MNXR134664: reaction in the MetaNetX namespace

Reaction: 3 malonyl-CoA + (E)-feruloyl-CoA + 3 H(+) = 3 CO2 + (S)-homoeriodictyol + 4 CoA
Mass and charge balanced.
Compounds:
- malonyl-CoA (MNXM1106093; chebi:57384), C24H33N7O19P3S, charge -5, SMILES CC(C)(COP(=O)([O-])OP(=O)([O-])OC[C@H]1O[C@@H](N2C=NC3=C2N=CN=C3N)[C@H](O)[C@@H]1OP(=O)([O-])[O-])[C@@H](O)C(=O)NCCC(=O)NCCSC(=O)CC(=O)[O-]
- (E)-feruloyl-CoA (MNXM1369395; chebi:87305), C31H40N7O19P3S, charge -4, SMILES COC1=CC(/C=C/C(=O)SCCNC(=O)CCNC(=O)[C@H](O)C(C)(C)COP(=O)([O-])OP(=O)([O-])OC[C@H]2O[C@@H](N3C=NC4=C3N=CN=C4N)[C@H](O)[C@@H]2OP(=O)([O-])[O-])=CC=C1O
- H(+) (MNXM1; mnx:PROTON), H, charge 1, SMILES [H+]
- CO2 (MNXM13; chebi:16526), CO2, charge 0, SMILES O=C=O
- (S)-homoeriodictyol (MNXM5783; chebi:74960), C16H14O6, charge 0, SMILES COC1=C(O)C=CC([C@@H]2CC(=O)C3=C(C=C(O)C=C3O)O2)=C1
- CoA (MNXM727276; chebi:57287), C21H32N7O16P3S, charge -4, SMILES CC(C)(COP(=O)([O-])OP(=O)([O-])OC[C@H]1O[C@@H](N2C=NC3=C2N=CN=C3N)[C@H](O)[C@@H]1OP(=O)([O-])[O-])[C@@H](O)C(=O)NCCC(=O)NCCS

The same reaction in each source database:
- ModelSEED rxn04369: 3 H+ + 3 Malonyl-CoA + Feruloyl-CoA = 4 CoA + 3 CO2 + Homoeriodictyol
